Reaction catalysed:
- a tRNA precursor + 2 CTP + ATP = a tRNA with a 3' CCA end + 3 diphosphate
Rhea reactions: a tRNA precursor + 2 CTP + ATP = a tRNA with a 3' CCA end + 3 diphosphate (RHEA:14433)
Cofactors recorded on its proteins: Mg(2+) (360), Ni(2+) (196)

Swiss-Prot proteins (363 in 363 organisms):
- Acidovorax ebreus (strain TPSY) (Diaphorobacter sp. (strain TPSY)): cca (B9MCK1)
- Acidovorax sp. (strain JS42): cca (A1W3D0)
- Acinetobacter baumannii (strain AB0057): cca (B7I3L8)
- Acinetobacter baumannii (strain AB307-0294): cca (B7GZN3)
- Acinetobacter baumannii (strain ACICU): cca (B2HV23)
- Acinetobacter baumannii (strain ATCC 17978 / DSM 105126 / CIP 53.77 / LMG 1025 / NCDC KC755 / 5377): cca (A3M767)
- Acinetobacter baumannii (strain AYE): cca (B0VBE4)
- Acinetobacter baumannii (strain SDF): cca (B0VUU0)
- Acinetobacter baylyi (strain ATCC 33305 / BD413 / ADP1): cca (Q6FA38)
- Actinobacillus pleuropneumoniae serotype 5b (strain L20): cca (A3N0S5)
- Actinobacillus pleuropneumoniae serotype 7 (strain AP76): cca (B3GXR2)
- Actinobacillus succinogenes (strain ATCC 55618 / DSM 22257 / CCUG 43843 / 130Z): cca (A6VN94)
- Aeromonas hydrophila: cca (P45749)
- Aeromonas hydrophila subsp. hydrophila (strain ATCC 7966 / DSM 30187 / BCRC 13018 / CCUG 14551 / JCM 1027 / KCTC 2358 / NCIMB 9240 / NCTC 8049): cca (A0KPN1)
- Aeromonas salmonicida (strain A449): cca (A4SIG1)
- Aeropyrum pernix (strain ATCC 700893 / DSM 11879 / JCM 9820 / NBRC 100138 / K1): cca (Q9YB04)
- Alcanivorax borkumensis (strain ATCC 700651 / DSM 11573 / NCIMB 13689 / SK2): cca (Q0VMU8)
- Aliivibrio fischeri (strain ATCC 700601 / ES114) (Vibrio fischeri): cca (Q5E2K7)
- Aliivibrio fischeri (strain MJ11) (Vibrio fischeri): cca (B5FB77)
- Aliivibrio salmonicida (strain LFI1238) (Vibrio salmonicida (strain LFI1238)): cca (B6EM10)
- Alkalilimnicola ehrlichii (strain ATCC BAA-1101 / DSM 17681 / MLHE-1): cca (Q0ACP8)
- Alteromonas mediterranea (strain DSM 17117 / CIP 110805 / LMG 28347 / Deep ecotype): cca (B4RVV4)
- Anoxybacillus flavithermus (strain DSM 21510 / WK1): cca (B7GHS8)
- Archaeoglobus fulgidus (strain ATCC 49558 / DSM 4304 / JCM 9628 / NBRC 100126 / VC-16): cca (O28126)
- Aromatoleum aromaticum (strain DSM 19018 / LMG 30748 / EbN1) (Azoarcus sp. (strain EbN1)): cca (Q5P3T0)
- Azoarcus olearius: cca (A1K2Q5)
- Azotobacter vinelandii (strain DJ / ATCC BAA-1303): cca (C1DIX6)
- Bacillus anthracis: cca (Q81ST6)
- Bacillus anthracis (strain A0248): cca (C3P5Q6)
- Bacillus anthracis (strain CDC 684 / NRRL 3495): cca (C3L8Q3)
- Bacillus cereus (strain 03BB102): cca (C1EN33)
- Bacillus cereus (strain AH187): cca (B7HL50)
- Bacillus cereus (strain AH820): cca (B7JH21)
- Bacillus cereus (strain ATCC 10987 / NRS 248): cca (Q73AV7)
- Bacillus cereus (strain ATCC 14579 / DSM 31 / CCUG 7414 / JCM 2152 / NBRC 15305 / NCIMB 9373 / NCTC 2599 / NRRL B-3711): cca (Q81FP0)
- Bacillus cereus (strain B4264): cca (B7HHU0)
- Bacillus cereus (strain G9842): cca (B7IPB4)
- Bacillus cereus (strain Q1): cca (B9IVQ9)
- Bacillus cereus (strain ZK / E33L): cca (Q63DJ6)
- Bacillus cytotoxicus (strain DSM 22905 / CIP 110041 / 391-98 / NVH 391-98): cca (A7GN74)
- Bacillus licheniformis (strain ATCC 14580 / DSM 13 / JCM 2505 / CCUG 7422 / NBRC 12200 / NCIMB 9375 / NCTC 10341 / NRRL NRS-1264 / Gibson 46): cca (Q65I54)
- Bacillus mycoides (strain KBAB4) (Bacillus weihenstephanensis): cca (A9VME7)
- Bacillus pumilus (strain SAFR-032): cca (A8FEH9)
- Bacillus subtilis (strain 168): cca (P42977)
- Bacillus thuringiensis subsp. konkukian (strain 97-27): cca (Q6HL19)
- Bacillus velezensis (strain DSM 23117 / BGSC 10A6 / LMG 26770 / FZB42) (Bacillus amyloliquefaciens subsp. plantarum): cca (A7Z5Z6)
- Baumannia cicadellinicola subsp. Homalodisca coagulata: cca (Q1LSL7)
- Blochmanniella floridana: cca (Q7U350)
- Blochmanniella pennsylvanica (strain BPEN): cca (Q493X4)
- Bordetella bronchiseptica (strain ATCC BAA-588 / NCTC 13252 / RB50) (Alcaligenes bronchisepticus): cca (Q7U391)
- Bordetella parapertussis (strain 12822 / ATCC BAA-587 / NCTC 13253): cca (Q7U367)
- Bordetella pertussis (strain Tohama I / ATCC BAA-589 / NCTC 13251): cca (Q7U358)
- Buchnera aphidicola subsp. Acyrthosiphon pisum (strain 5A): cca (B8D8L9)
- Buchnera aphidicola subsp. Acyrthosiphon pisum (strain APS) (Acyrthosiphon pisum symbiotic bacterium): cca (P57169)
- Buchnera aphidicola subsp. Acyrthosiphon pisum (strain Tuc7): cca (B8D6X3)
- Buchnera aphidicola subsp. Baizongia pistaciae (strain Bp): cca (Q89B06)
- Buchnera aphidicola subsp. Cinara cedri (strain Cc): cca (Q058D0)
- Buchnera aphidicola subsp. Schizaphis graminum (strain Sg): cca (Q8KA53)
- Burkholderia ambifaria (strain ATCC BAA-244 / DSM 16087 / CCUG 44356 / LMG 19182 / AMMD) (Burkholderia cepacia (strain AMMD)): cca (Q0BB41)
- Burkholderia ambifaria (strain MC40-6): cca (B1YPB3)
- Burkholderia cenocepacia (strain ATCC BAA-245 / DSM 16553 / LMG 16656 / NCTC 13227 / J2315 / CF5610) (Burkholderia cepacia (strain J2315)): cca (B4E8K1)
- Burkholderia cenocepacia (strain HI2424): cca (A0KBA2)
- Burkholderia lata (strain ATCC 17760 / DSM 23089 / LMG 22485 / NCIMB 9086 / R18194 / 383): cca (Q39C44)
- Burkholderia mallei (strain ATCC 23344): cca (Q62EU1)
- Burkholderia mallei (strain NCTC 10229): cca (A2S800)
- Burkholderia mallei (strain NCTC 10247): cca (A3MRJ1)
- Burkholderia mallei (strain SAVP1): cca (A1V7S8)
- Burkholderia multivorans (strain ATCC 17616 / 249): cca (A9ABP3)
- Burkholderia orbicola (strain AU 1054): cca (Q1BST9)
- Burkholderia orbicola (strain MC0-3): cca (B1JZZ7)
- Burkholderia pseudomallei (strain 1106a): cca (A3NQD4)
- Burkholderia pseudomallei (strain 668): cca (A3N4P2)
- Burkholderia pseudomallei (strain K96243): cca (Q63YC3)
- Burkholderia vietnamiensis (strain G4 / LMG 22486) (Burkholderia cepacia (strain R1808)): cca (A4JIK4)
- Candida glabrata (strain ATCC 2001 / BCRC 20586 / JCM 3761 / NBRC 0622 / NRRL Y-65 / CBS 138) (Yeast) (Nakaseomyces glabratus): CCA1 (Q9P4S5)
- Chromobacterium violaceum (strain ATCC 12472 / DSM 30191 / JCM 1249 / CCUG 213 / NBRC 12614 / NCIMB 9131 / NCTC 9757 / MK): cca (Q7MBF4)
- Citrobacter koseri (strain ATCC BAA-895 / CDC 4225-83 / SGSC4696): cca (A8APT7)
- Coxiella burnetii (strain Dugway 5J108-111): cca (A9KEZ9)
- Coxiella burnetii (strain RSA 331 / Henzerling II): cca (A9NAS1)
- Coxiella burnetii (strain RSA 493 / Nine Mile phase I): cca (Q820V9)
- Cronobacter sakazakii (strain ATCC BAA-894) (Enterobacter sakazakii): cca (A7MJU1)
- Cupriavidus metallidurans (strain ATCC 43123 / DSM 2839 / NBRC 102507 / CH34) (Ralstonia metallidurans): cca (Q1LS11)
- Cupriavidus necator (strain ATCC 17699 / DSM 428 / KCTC 22496 / NCIMB 10442 / H16 / Stanier 337) (Ralstonia eutropha): cca (Q0KF16)
- Cupriavidus pinatubonensis (strain JMP 134 / LMG 1197) (Cupriavidus necator (strain JMP 134)): cca (Q476S9)
- Cupriavidus taiwanensis (strain DSM 17343 / BCRC 17206 / CCUG 44338 / CIP 107171 / LMG 19424 / R1) (Ralstonia taiwanensis (strain LMG 19424)): cca (B2AGH1)
- Danio rerio (Zebrafish) (Brachydanio rerio): trnt1 (F6NXI9)
- Dechloromonas aromatica (strain RCB): cca (Q477X0)
- Ectopseudomonas mendocina (strain ymp) (Pseudomonas mendocina): cca (A4XZK2)
- Edwardsiella ictaluri (strain 93-146): cca (C5BHG5)
- Enterobacter sp. (strain 638): cca (A4WEI8)
- Enterococcus faecalis (strain ATCC 700802 / V583): cca (Q834S5)
- Erwinia tasmaniensis (strain DSM 17950 / CFBP 7177 / CIP 109463 / NCPPB 4357 / Et1/99): cca (B2VGJ4)
- Escherichia coli (strain 55989 / EAEC): cca (B7LGZ2)
- Escherichia coli (strain ATCC 8739 / DSM 1576 / NBRC 3972 / NCIMB 8545 / WDCM 00012 / Crooks): cca (B1IRR0)
- Escherichia coli (strain K12 / DH10B): cca (B1XG61)
- Escherichia coli (strain K12 / MC4100 / BW2952): cca (C4ZQX3)
- Escherichia coli (strain K12): cca (P06961)
- Escherichia coli (strain SE11): cca (B6I427)
- Escherichia coli (strain SMS-3-5 / SECEC): cca (B1LF48)
- Escherichia coli (strain UTI89 / UPEC): cca (Q1R6S5)
- Escherichia coli O127:H6 (strain E2348/69 / EPEC): cca (B7UIW4)
- Escherichia coli O139:H28 (strain E24377A / ETEC): cca (A7ZRT7)
- Escherichia coli O157:H7: cca (Q8XBL4)
- Escherichia coli O157:H7 (strain EC4115 / EHEC): cca (B5YR96)
- Escherichia coli O17:K52:H18 (strain UMN026 / ExPEC): cca (B7ND45)
- Escherichia coli O1:K1 / APEC: cca (A1AFX8)
- Escherichia coli O45:K1 (strain S88 / ExPEC): cca (B7MAD3)
- Escherichia coli O6:H1 (strain CFT073 / ATCC 700928 / UPEC): cca (Q8CXX6)
- Escherichia coli O6:K15:H31 (strain 536 / UPEC): cca (Q0TD50)
- Escherichia coli O7:K1 (strain IAI39 / ExPEC): cca (B7NJR9)
- Escherichia coli O8 (strain IAI1): cca (B7LZK6)
- Escherichia coli O81 (strain ED1a): cca (B7N0K6)
- Escherichia coli O9:H4 (strain HS): cca (A8A4L0)
- Escherichia fergusonii (strain ATCC 35469 / DSM 13698 / CCUG 18766 / IAM 14443 / JCM 21226 / LMG 7866 / NBRC 102419 / NCTC 12128 / CDC 0568-73): cca (B7LQD4)
- Francisella novicida: cca (Q47907)
- Francisella tularensis subsp. novicida (strain ATCC 15482 / CCUG 33449 / U112): cca (A0Q8A2)
- Francisella tularensis subsp. tularensis (strain FSC 198): cca (Q14JW7)
- Francisella tularensis subsp. tularensis (strain SCHU S4 / Schu 4): cca (Q5NIG4)
- Geobacillus kaustophilus (strain HTA426): cca (Q5KXX0)
- Geobacillus sp. (strain WCH70): cca (C5D3B5)
- Geobacillus stearothermophilus (Bacillus stearothermophilus): cca (Q7SIB1)
- Geobacillus thermodenitrificans (strain NG80-2): cca (A4IQ63)
- Haemophilus ducreyi (strain 35000HP / ATCC 700724): cca (Q9L7A3)
- Haemophilus influenzae (strain ATCC 51907 / DSM 11121 / KW20 / Rd): cca (P45269)
- Haemophilus influenzae (strain PittEE): cca (A5UCK0)
- Haemophilus influenzae (strain PittGG): cca (A5UJ23)
- Hahella chejuensis (strain KCTC 2396): cca (Q2SM94)
- Haloarcula marismortui (strain ATCC 43049 / DSM 3752 / JCM 8966 / VKM B-1809) (Halobacterium marismortui): cca (Q5V030)
- Halobacterium salinarum (strain ATCC 29341 / DSM 671 / R1): cca (B0R2Q7)
- Halobacterium salinarum (strain ATCC 700922 / JCM 11081 / NRC-1) (Halobacterium halobium): cca (Q9HSP6)
- Halorhodospira halophila (strain DSM 244 / SL1) (Ectothiorhodospira halophila (strain DSM 244 / SL1)): cca (A1WZI2)
- Halorubrum lacusprofundi (strain ATCC 49239 / DSM 5036 / JCM 8891 / ACAM 34): cca (B9LS95)
- Hamiltonella defensa subsp. Acyrthosiphon pisum (strain 5AT): cca (C4K6G4)
- Herminiimonas arsenicoxydans: cca (A4G969)
- Homo sapiens (Human): TRNT1 (Q96Q11)
- Hydrogenovibrio crunogenus (strain DSM 25203 / XCL-2) (Thiomicrospira crunogena): cca (Q31J37)
- Idiomarina loihiensis (strain ATCC BAA-735 / DSM 15497 / L2-TR): cca (Q5QY23)
- Janthinobacterium sp. (strain Marseille) (Minibacterium massiliensis): cca (A6T2Y3)
- Klebsiella pneumoniae subsp. pneumoniae (strain ATCC 700721 / MGH 78578): cca (A6TE35)
- Klebsiella variicola (strain 342) (Klebsiella pneumoniae): cca (B5XU35)
- Lacticaseibacillus casei (strain BL23) (Lactobacillus casei): cca (B3WE84)
- Lacticaseibacillus paracasei (strain ATCC 334 / BCRC 17002 / CCUG 31169 / CIP 107868 / KCTC 3260 / NRRL B-441) (Lactobacillus paracasei): cca (Q039G0)
- Lactiplantibacillus plantarum (strain ATCC BAA-793 / NCIMB 8826 / WCFS1) (Lactobacillus plantarum): cca (Q88W02)
- Lactobacillus acidophilus (strain ATCC 700396 / NCK56 / N2 / NCFM): cca (Q5FKF0)
- Lactobacillus delbrueckii subsp. bulgaricus (strain ATCC 11842 / DSM 20081 / BCRC 10696 / JCM 1002 / NBRC 13953 / NCIMB 11778 / NCTC 12712 / WDCM 00102 / Lb 14): cca (Q1G9U3)
- Lactobacillus delbrueckii subsp. bulgaricus (strain ATCC BAA-365 / Lb-18): cca (Q049Z4)
- Lactobacillus gasseri (strain ATCC 33323 / DSM 20243 / BCRC 14619 / CIP 102991 / JCM 1131 / KCTC 3163 / NCIMB 11718 / NCTC 13722 / AM63): cca (Q043S5)
- Lactobacillus helveticus (strain DPC 4571): cca (A8YV39)
- Lactobacillus johnsonii (strain CNCM I-12250 / La1 / NCC 533): cca (Q74JK7)
- Lactococcus lactis subsp. cremoris (strain MG1363): cca (A2RJT1)
- Lactococcus lactis subsp. cremoris (strain SK11): cca (Q02Y22)
- Lactococcus lactis subsp. lactis (strain IL1403) (Streptococcus lactis): cca (Q9CFC2)
- Laribacter hongkongensis (strain HLHK9): cca (C1DAG2)
- Latilactobacillus sakei subsp. sakei (strain 23K) (Lactobacillus sakei subsp. sakei): cca (Q38WX5)
- Legionella pneumophila (strain Lens): cca (Q5WT58)
- Legionella pneumophila (strain Paris): cca (Q5X1E5)
- Legionella pneumophila subsp. pneumophila (strain Philadelphia 1 / ATCC 33152 / DSM 7513): cca (Q5ZRX9)
- Leptothrix cholodnii (strain ATCC 51168 / LMG 8142 / SP-6) (Leptothrix discophora (strain SP-6)): cca (B1Y634)
- Leuconostoc citreum (strain KM20): cca (B1MYC1)
- Leuconostoc mesenteroides subsp. mesenteroides (strain ATCC 8293 / DSM 20343 / BCRC 11652 / CCM 1803 / JCM 6124 / NCDO 523 / NBRC 100496 / NCIMB 8023 / NCTC 12954 / NRRL B-1118 / 37Y): cca (Q03Y57)
- Levilactobacillus brevis (strain ATCC 367 / BCRC 12310 / CIP 105137 / JCM 1170 / LMG 11437 / NCIMB 947 / NCTC 947) (Lactobacillus brevis): cca (Q03S97)
- Ligilactobacillus salivarius (strain UCC118) (Lactobacillus salivarius): cca (Q1WU19)
- Limosilactobacillus fermentum (strain NBRC 3956 / LMG 18251) (Lactobacillus fermentum): cca (B2GC39)
- Limosilactobacillus reuteri (strain DSM 20016) (Lactobacillus reuteri): cca (A5VJK7)
- Limosilactobacillus reuteri subsp. reuteri (strain JCM 1112) (Lactobacillus reuteri): cca (B2G721)
- Listeria innocua serovar 6a (strain ATCC BAA-680 / CLIP 11262): cca (Q92AA3)
- Listeria monocytogenes serotype 4a (strain HCC23): cca (B8DC21)
- Listeria monocytogenes serotype 4b (strain CLIP80459): cca (C1KWK5)
- Listeria monocytogenes serotype 4b (strain F2365): cca (Q71YB0)
- Listeria monocytogenes serovar 1/2a (strain ATCC BAA-679 / EGD-e): cca (Q8Y5Z8)
- Listeria welshimeri serovar 6b (strain ATCC 35897 / DSM 20650 / CCUG 15529 / CIP 8149 / NCTC 11857 / SLCC 5334 / V8): cca (A0AK10)
- Mannheimia succiniciproducens (strain KCTC 0769BP / MBEL55E): cca (Q65Q41)
- Marinobacter nauticus (strain ATCC 700491 / DSM 11845 / VT8) (Marinobacter aquaeolei): cca (A1U5G5)
- Methanocaldococcus jannaschii (strain ATCC 43067 / DSM 2661 / JAL-1 / JCM 10045 / NBRC 100440) (Methanococcus jannaschii): cca (Q58511)
- Methanococcus maripaludis (strain C5 / ATCC BAA-1333): cca (A4FXY2)
- Methanococcus maripaludis (strain C7 / ATCC BAA-1331): cca (A6VFP0)
- Methanococcus maripaludis (strain DSM 14266 / JCM 13030 / NBRC 101832 / S2 / LL): cca (Q6LYP1)
- Methanopyrus kandleri (strain AV19 / DSM 6324 / JCM 9639 / NBRC 100938): cca (Q8TGY5)
- Methanoregula boonei (strain DSM 21154 / JCM 14090 / 6A8): cca (A7I912)
- Methanosarcina acetivorans (strain ATCC 35395 / DSM 2834 / JCM 12185 / C2A): cca (Q8TGX2)
- Methanosarcina barkeri (strain Fusaro / DSM 804): cca (Q46AZ4)
- Methanosarcina mazei (strain ATCC BAA-159 / DSM 3647 / Goe1 / Go1 / JCM 11833 / OCM 88) (Methanosarcina frisia): cca (Q8PZM3)
- Methanothermobacter thermautotrophicus (strain ATCC 29096 / DSM 1053 / JCM 10044 / NBRC 100330 / Delta H) (Methanobacterium thermoautotrophicum): cca (O26684)
- Methylobacillus flagellatus (strain ATCC 51484 / DSM 6875 / VKM B-1610 / KT): cca (Q1GZ11)
- Methylococcus capsulatus (strain ATCC 33009 / NCIMB 11132 / Bath): cca (Q60CQ4)
- Mus musculus (Mouse): Trnt1 (Q8K1J6)
- Nanoarchaeum equitans (strain Kin4-M): cca (Q74NA6)
- Neisseria gonorrhoeae (strain ATCC 700825 / FA 1090): cca (Q5F8K9)
- Neisseria gonorrhoeae (strain NCCP11945): cca (B4RLV5)
- Neisseria meningitidis serogroup A / serotype 4A (strain DSM 15465 / Z2491): cca (Q9JUB2)
- Neisseria meningitidis serogroup B (strain ATCC BAA-335 / MC58): cca (Q9JZ88)
- Neisseria meningitidis serogroup C (strain 053442): cca (A9LZC1)
- Neisseria meningitidis serogroup C / serotype 2a (strain ATCC 700532 / DSM 15464 / FAM18): cca (A1KU50)
- Nitrosococcus oceani (strain ATCC 19707 / BCRC 17464 / JCM 30415 / NCIMB 11848 / C-107): cca (Q3JE31)
- Nitrosomonas europaea (strain ATCC 19718 / CIP 103999 / KCTC 2705 / NBRC 14298): cca (Q82U82)
- Nitrosomonas eutropha (strain DSM 101675 / C91 / Nm57): cca (Q0AIP2)
- Nitrosospira multiformis (strain ATCC 25196 / NCIMB 11849 / C 71): cca (Q2Y681)
- Oceanobacillus iheyensis (strain DSM 14371 / CIP 107618 / JCM 11309 / KCTC 3954 / HTE831): cca (Q8EQD6)
- Paraburkholderia phymatum (strain DSM 17167 / CIP 108236 / LMG 21445 / STM815) (Burkholderia phymatum): cca (B2JIM3)
- Paraburkholderia phytofirmans (strain DSM 17436 / LMG 22146 / PsJN) (Burkholderia phytofirmans): cca (B2T6V1)
- Paracidovorax citrulli (strain AAC00-1) (Acidovorax citrulli): cca (A1TUW0)
- Pasteurella multocida (strain Pm70): cca (Q9CP21)
- Pectobacterium atrosepticum (strain SCRI 1043 / ATCC BAA-672) (Erwinia carotovora subsp. atroseptica): cca (Q6D160)
- Pectobacterium carotovorum subsp. carotovorum (strain PC1): cca (C6DDL7)
- Pediococcus pentosaceus (strain ATCC 25745 / CCUG 21536 / LMG 10740 / 183-1w): cca (Q03F94)
- Photobacterium profundum (strain SS9): cca (Q6LV05)
- Photorhabdus laumondii subsp. laumondii (strain DSM 15139 / CIP 105565 / TT01) (Photorhabdus luminescens subsp. laumondii): cca (Q7MAZ9)
- Picrophilus torridus (strain ATCC 700027 / DSM 9790 / JCM 10055 / NBRC 100828 / KAW 2/3): cca (Q6L1N2)
- Polaromonas naphthalenivorans (strain CJ2): cca (A1VSY7)
- Proteus mirabilis (strain HI4320): cca (B4EW50)
- Pseudoalteromonas atlantica (strain T6c / ATCC BAA-1087): cca (Q15QQ0)
- Pseudomonas aeruginosa (strain ATCC 15692 / DSM 22644 / CIP 104116 / JCM 14847 / LMG 12228 / 1C / PRS 101 / PAO1): cca (Q9I5V3)
- Pseudomonas aeruginosa (strain LESB58): cca (B7V4H0)
- Pseudomonas aeruginosa (strain UCBPP-PA14): cca (Q02TH9)
- Pseudomonas entomophila (strain DSM 28517 / CCUG 61470 / CECT 7985 / L48): cca (Q1IG27)
- Pseudomonas fluorescens (strain ATCC BAA-477 / NRRL B-23932 / Pf-5): cca (Q4K4W8)
- Pseudomonas fluorescens (strain Pf0-1): cca (Q3K5S5)
- Pseudomonas fluorescens (strain SBW25): cca (C3K334)
- Pseudomonas paraeruginosa (strain DSM 24068 / PA7) (Pseudomonas aeruginosa (strain PA7)): cca (A6UZ87)
- Pseudomonas putida (strain ATCC 47054 / DSM 6125 / CFBP 8728 / NCIMB 11950 / KT2440): cca (Q88QU2)
- Pseudomonas putida (strain ATCC 700007 / DSM 6899 / JCM 31910 / BCRC 17059 / LMG 24140 / F1): cca (A5VXI8)
- Pseudomonas putida (strain GB-1): cca (B0KJ86)
- Pseudomonas putida (strain W619): cca (B1JDY1)
- Pseudomonas savastanoi pv. phaseolicola (strain 1448A / Race 6) (Pseudomonas syringae pv. phaseolicola (strain 1448A / Race 6)): cca (Q48NU4)
- Pseudomonas syringae pv. syringae (strain B728a): cca (Q4ZMF8)
- Pseudomonas syringae pv. tomato (strain ATCC BAA-871 / DC3000): cca (Q88A53)
- Psychromonas ingrahamii (strain DSM 17664 / CCUG 51855 / 37): cca (A1SRC9)
- Pyrobaculum aerophilum (strain ATCC 51768 / DSM 7523 / JCM 9630 / CIP 104966 / NBRC 100827 / IM2): cca (Q8ZTC3)
- Pyrobaculum islandicum (strain DSM 4184 / JCM 9189 / GEO3): cca (A1RS16)
- Pyrobaculum neutrophilum (strain DSM 2338 / JCM 9278 / NBRC 100436 / V24Sta) (Thermoproteus neutrophilus): cca (B1Y9T4)
- Pyrococcus abyssi (strain GE5 / Orsay): cca (Q9V2H1)
- Pyrococcus furiosus (strain ATCC 43587 / DSM 3638 / JCM 8422 / Vc1): cca (Q8TH22)
- Pyrococcus horikoshii (strain ATCC 700860 / DSM 12428 / JCM 9974 / NBRC 100139 / OT-3): cca (O74081)
- Ralstonia nicotianae (strain ATCC BAA-1114 / GMI1000) (Ralstonia solanacearum): cca (Q8Y395)
- Saccharolobus islandicus (strain L.S.2.15 / Lassen #1) (Sulfolobus islandicus): cca (C3MPH6)
- Saccharolobus islandicus (strain M.14.25 / Kamchatka #1) (Sulfolobus islandicus): cca (C3MYG4)
- Saccharolobus islandicus (strain M.16.27) (Sulfolobus islandicus): cca (C3N558)
- Saccharolobus islandicus (strain M.16.4 / Kamchatka #3) (Sulfolobus islandicus): cca (C4KGR1)
- Saccharolobus islandicus (strain Y.G.57.14 / Yellowstone #1) (Sulfolobus islandicus): cca (C3NDQ6)
- Saccharolobus islandicus (strain Y.N.15.51 / Yellowstone #2) (Sulfolobus islandicus): cca (C3NHZ5)
- Saccharolobus shibatae (strain ATCC 51178 / DSM 5389 / JCM 8931 / NBRC 15437 / B12) (Sulfolobus shibatae): cca (P77978)
- Saccharolobus solfataricus (strain ATCC 35092 / DSM 1617 / JCM 11322 / P2) (Sulfolobus solfataricus): cca (Q97Z92)
- Saccharomyces cerevisiae (strain ATCC 204508 / S288c) (Baker's yeast): CCA1 (P21269)
- Salmonella agona (strain SL483): cca (B5F6A0)
- Salmonella arizonae (strain ATCC BAA-731 / CDC346-86 / RSK2980): cca (A9MPV9)
- Salmonella choleraesuis (strain SC-B67): cca (Q57JQ5)
- Salmonella dublin (strain CT_02021853): cca (B5FHT9)
- Salmonella enteritidis PT4 (strain P125109): cca (B5QZ40)
- Salmonella gallinarum (strain 287/91 / NCTC 13346): cca (B5REG2)
- Salmonella heidelberg (strain SL476): cca (B4TI55)
- Salmonella newport (strain SL254): cca (B4T674)
- Salmonella paratyphi A (strain AKU_12601): cca (B5BG15)
- Salmonella paratyphi A (strain ATCC 9150 / SARB42): cca (Q5PC82)
- Salmonella paratyphi B (strain ATCC BAA-1250 / SPB7): cca (A9N5Y2)
- Salmonella paratyphi C (strain RKS4594): cca (C0PYX7)
- Salmonella schwarzengrund (strain CVM19633): cca (B4TVT8)
- Salmonella typhi: cca (Q8Z3M9)
- Salmonella typhimurium (strain LT2 / SGSC1412 / ATCC 700720): cca (Q8ZLY4)
- Serratia proteamaculans (strain 568): cca (A8GJU7)
- Shewanella baltica (strain OS155 / ATCC BAA-1091): cca (A3D1R1)
- Shewanella baltica (strain OS185): cca (A6WKL1)
- Shewanella baltica (strain OS195): cca (A9L5J0)
- Shewanella baltica (strain OS223): cca (B8EBU8)
- Shewanella denitrificans (strain OS217 / ATCC BAA-1090 / DSM 15013): cca (Q12KC4)
- Shewanella frigidimarina (strain NCIMB 400): cca (Q07YU1)
- Shewanella loihica (strain ATCC BAA-1088 / PV-4): cca (A3QBN1)
- Shewanella pealeana (strain ATCC 700345 / ANG-SQ1): cca (A8H161)
- Shewanella piezotolerans (strain WP3 / JCM 13877): cca (B8CJF9)
- Shewanella sediminis (strain HAW-EB3): cca (A8FS72)
- Shewanella sp. (strain ANA-3): cca (A0KZT1)
- Shewanella sp. (strain MR-4): cca (Q0HG49)
- Shewanella sp. (strain MR-7): cca (Q0HSE2)
- Shewanella woodyi (strain ATCC 51908 / MS32): cca (B1KHF1)
- Shigella boydii serotype 18 (strain CDC 3083-94 / BS512): cca (B2U1G0)
- Shigella boydii serotype 4 (strain Sb227): cca (Q31WX9)
- Shigella dysenteriae serotype 1 (strain Sd197): cca (Q32BQ8)
- Shigella flexneri: cca (Q821A6)
- Shigella flexneri serotype 5b (strain 8401): cca (Q0T0K7)
- Shigella sonnei (strain Ss046): cca (Q3YXI6)
- Sodalis glossinidius (strain morsitans): cca (Q2NWE2)
- Staphylococcus aureus (strain COL): cca (Q5HFW6)
- Staphylococcus aureus (strain MRSA252): cca (Q6GGV2)
- Staphylococcus aureus (strain MSSA476): cca (Q6G9A5)
- Staphylococcus aureus (strain MW2): cca (Q8NWP0)
- Staphylococcus aureus (strain Mu3 / ATCC 700698): cca (A7X2F4)
- Staphylococcus aureus (strain Mu50 / ATCC 700699): cca (Q99U32)
- Staphylococcus aureus (strain N315): cca (Q7A5K2)
- Staphylococcus aureus (strain Newman): cca (A6QH08)
- Staphylococcus aureus (strain USA300 / TCH1516): cca (A8Z437)
- Staphylococcus aureus (strain bovine RF122 / ET3-1): cca (Q2YY49)
- Staphylococcus carnosus (strain TM300): cca (B9DNX1)
- Staphylococcus epidermidis (strain ATCC 12228 / FDA PCI 1200): cca (Q8CP70)
- Staphylococcus epidermidis (strain ATCC 35984 / DSM 28319 / BCRC 17069 / CCUG 31568 / BM 3577 / RP62A): cca (Q5HP86)
- Staphylococcus haemolyticus (strain JCSC1435): cca (Q4L6G1)
- Staphylococcus saprophyticus subsp. saprophyticus (strain ATCC 15305 / DSM 20229 / NCIMB 8711 / NCTC 7292 / S-41): cca (Q49XR3)
- Stenotrophomonas maltophilia (strain K279a): cca (B2FUP5)
- Stenotrophomonas maltophilia (strain R551-3): cca (B4SIY9)
- Streptococcus agalactiae serotype III (strain NEM316): cca (Q8E4J0)
- Streptococcus agalactiae serotype V (strain ATCC BAA-611 / 2603 V/R): cca (Q8DYY1)
- Streptococcus gordonii (strain Challis / ATCC 35105 / BCRC 15272 / CH1 / DL1 / V288): cca (A8AX96)
- Streptococcus mutans serotype c (strain ATCC 700610 / UA159): cca (Q8DUL8)
- Streptococcus pneumoniae (strain ATCC BAA-255 / R6): cca (Q8CWQ3)
- Streptococcus pneumoniae (strain CGSP14): cca (B2IR74)
- Streptococcus pneumoniae serotype 19F (strain G54): cca (B5E6J9)
- Streptococcus pneumoniae serotype 4 (strain ATCC BAA-334 / TIGR4): cca (Q97PP9)
- Streptococcus pyogenes serotype M1: cca (Q9A0A5)
- Streptococcus pyogenes serotype M12 (strain MGAS2096): cca (Q1JCB2)
- Streptococcus pyogenes serotype M12 (strain MGAS9429): cca (Q1JM96)
- Streptococcus pyogenes serotype M18 (strain MGAS8232): cca (Q8P1E3)
- Streptococcus pyogenes serotype M2 (strain MGAS10270): cca (Q1JHE0)
- Streptococcus pyogenes serotype M28 (strain MGAS6180): cca (Q48U40)
- Streptococcus pyogenes serotype M3 (strain ATCC BAA-595 / MGAS315): cca (P0DA18)
- Streptococcus pyogenes serotype M3 (strain SSI-1): cca (P0DA19)
- Streptococcus pyogenes serotype M4 (strain MGAS10750): cca (Q1J760)
- Streptococcus pyogenes serotype M5 (strain Manfredo): cca (A2RF34)
- Streptococcus pyogenes serotype M6 (strain ATCC BAA-946 / MGAS10394): cca (Q5XCN7)
- Streptococcus sanguinis (strain SK36): cca (A3CMU4)
- Streptococcus suis (strain 05ZYH33): cca (A4VUK6)
- Streptococcus suis (strain 98HAH33): cca (A4W0U8)
- Streptococcus thermophilus (strain ATCC BAA-250 / LMG 18311): cca (Q5M5P1)
- Streptococcus thermophilus (strain ATCC BAA-491 / LMD-9): cca (Q03M28)
- Streptococcus thermophilus (strain CNRZ 1066): cca (Q5M153)
- Streptococcus uberis (strain ATCC BAA-854 / 0140J): cca (B9DRX9)
- Sulfolobus acidocaldarius (strain ATCC 33909 / DSM 639 / JCM 8929 / NBRC 15157 / NCIMB 11770): cca (Q4J9A0)
- Sulfurisphaera tokodaii (strain DSM 16993 / JCM 10545 / NBRC 100140 / 7) (Sulfolobus tokodaii): cca (Q973E7)
- Teredinibacter turnerae (strain ATCC 39867 / T7901): cca (C5BPQ5)
- Thermococcus gammatolerans (strain DSM 15229 / JCM 11827 / EJ3): cca (C5A3V9)
- Thermococcus kodakarensis (strain ATCC BAA-918 / JCM 12380 / KOD1) (Pyrococcus kodakaraensis (strain KOD1)): cca (Q5JJ38)
- Thermoplasma acidophilum: cca (Q9V302)
- Thermoplasma acidophilum (strain ATCC 25905 / DSM 1728 / JCM 9062 / NBRC 15155 / AMRC-C165): cca (Q9HI95)
- Thermoplasma volcanium (strain ATCC 51530 / DSM 4299 / JCM 9571 / NBRC 15438 / GSS1): cca (Q97CI4)
- Thioalkalivibrio sulfidiphilus (strain HL-EbGR7): cca (B8GUR8)
- Tolumonas auensis (strain DSM 9187 / NBRC 110442 / TA 4): cca (C4LB55)
- Variovorax paradoxus (strain S110): cca (C5CNM3)
- Verminephrobacter eiseniae (strain EF01-2): cca (A1WHX2)
- Vibrio campbellii (strain ATCC BAA-1116): cca (A7MWN9)
- Vibrio cholerae serotype O1 (strain ATCC 39315 / El Tor Inaba N16961): cca (Q9KPC6)
- Vibrio cholerae serotype O1 (strain ATCC 39541 / Classical Ogawa 395 / O395): cca (A5F5I2)
- Vibrio cholerae serotype O1 (strain M66-2): cca (C3LQY9)
- Vibrio parahaemolyticus serotype O3:K6 (strain RIMD 2210633): cca (Q87SK9)
- Vibrio vulnificus (strain CMCP6): cca (Q8CWL6)
- Vibrio vulnificus (strain YJ016): cca (Q7M7K5)
- Wigglesworthia glossinidia brevipalpis: cca (Q8D2W4)
- Xanthomonas campestris pv. campestris (strain 8004): cca (Q4UYN8)
- Xanthomonas campestris pv. campestris (strain ATCC 33913 / DSM 3586 / NCPPB 528 / LMG 568 / P 25): cca (Q8P5D4)
- Xanthomonas campestris pv. campestris (strain B100): cca (B0RNU6)
- Xanthomonas citri pv. citri (strain 306): cca (Q8PPG9)
- Xanthomonas euvesicatoria pv. vesicatoria (strain 85-10) (Xanthomonas campestris pv. vesicatoria): cca (Q3BXK9)
- Xanthomonas oryzae pv. oryzae (strain MAFF 311018): cca (Q2NZ41)
- Xylella fastidiosa (strain 9a5c): cca (Q9PDL7)
- Xylella fastidiosa (strain M12): cca (B0U6J4)
- Xylella fastidiosa (strain M23): cca (B2I9I0)
- Xylella fastidiosa (strain Temecula1 / ATCC 700964): cca (Q87DS9)
- Yersinia enterocolitica serotype O:8 / biotype 1B (strain NCTC 13174 / 8081): cca (A1JQW2)
- Yersinia pestis: cca (Q8ZI64)
- Yersinia pestis (strain Pestoides F): cca (A4THT5)
- Yersinia pestis bv. Antiqua (strain Angola): cca (A9R7D9)
- Yersinia pestis bv. Antiqua (strain Antiqua): cca (Q1C370)
- Yersinia pestis bv. Antiqua (strain Nepal516): cca (Q1CMD8)
- Yersinia pseudotuberculosis serotype I (strain IP32953): cca (Q665U9)
- Yersinia pseudotuberculosis serotype IB (strain PB1/+): cca (B2K2H9)
- Yersinia pseudotuberculosis serotype O:1b (strain IP 31758): cca (A7FE75)
- Yersinia pseudotuberculosis serotype O:3 (strain YPIII): cca (B1JM22)

This is EC 2.7.7.72, CCA tRNA nucleotidyltransferase.
Other names: CCA-adding enzyme; ribonucleic cytidylic cytidylic adenylic pyrophosphorylase; transfer ribonucleic adenylyl (cytidylyl) transferase; transfer RNA adenylyltransferase; transfer-RNA nucleotidyltransferase; tRNA adenylyl(cytidylyl)transferase; tRNA CCA-diphosphorylase; tRNA cytidylyltransferase; tRNA-nucleotidyltransferase
Class: Transferases (EC 2.-.-.-) > Transferring phosphorus-containing groups (EC 2.7.-.-) > Nucleotidyltransferases (EC 2.7.7.-)
Comments:
- The acylation of all tRNAs with an amino acid occurs at the terminal ribose of a 3' CCA sequence.
- The CCA sequence is added to the tRNA precursor by stepwise nucleotide addition performed by a single enzyme that is ubiquitous in all living organisms.
- Although the enzyme has the option of releasing the product after each addition, it prefers to stay bound to the product and proceed with the next addition.
- Formerly EC 2.7.7.21 and EC 2.7.7.25.
